A compound

Properties
- Formula: C14H14O3
- Exact mass: 230.0943
- Mol weight: 230.26

Classification
- Lipids > PK  Polyketides > PK13 Aromatic polyketides > PK1309 Diphenyl ethers, biphenyls, dibenzyls and stilbenes
- Phytochemical compounds > Shikimate / acetate-malonate pathway derived compounds > Stilbenoids > Bibenzyls
- Dietary phytochemicals [br08012.html] > Other phytochemicals

Name of this compound: Dihydroresveratrol
KEGG compound C10255

Cross-references
- CAS: 58436-28-5
- PubChem: 12441
- ChEBI: 4582
- LIPIDMAPS: LMPK13090035
- KNApSAcK: C00002879
- PDB-CCD: RE2[PDBj]
- J-GLOBAL: J391.840H
